Possible Homo sapiens genes, matched automatically to the figure's text: SMAD6, SMAD7, SMAD1, SMAD5, SMAD4

Caption: BMP signalling pathway. In the canonical BMP signalling pathway, BMP signalling molecules bind and activate the type I receptor and type II receptor. This binding leads to the phosphorylation of Smad1/5/8, with the involvement of Smad6/7. Phosphorylated Smad1/5/8 then forms a complex with Smad4 and translocates to the nucleus, where it regulates gene expression. In the non-canonical BMP signalling pathway, BMP signalling molecules can regulate gene expression by activating various signalling pathways, such as MAPK, PI3K, and PKC.
Paper: Signalling pathways in the osteogenic differentiation of periodontal ligament stem cells. Liuyu Ru, et al. Open Life Sci. 2023;18(1):20220706. PMC10505339, F4
Pathway figure: BMP signalling pathway
